Organism: Homo sapiens
Source: ICELLNET, functional category of intercellular communication
Parent category: ligand

Members (3):
- EDN1, EDN2, EDN3

Category: vasoconstrictor peptide